Wnt signaling pathway activation and inhibition
Current Status and Future Targeted Therapy in Adrenocortical Cancer. George Alyateem, et al. Front Endocrinol (Lausanne). 2021;12:613248. PMC7957049, F2

Wnt signaling pathway activation and inhibition. Created with BioRender.com.

Automatic matches of the figure's words to Homo sapiens gene names (unchecked): GSK3B, CTNNB1, APC
